Organism: Homo sapiens
EC: 6.1.1.11
Copies in the complex: 2

Function:
Catalyzes the attachment of serine to tRNA(Ser). Is also able to aminoacylate tRNA(Sec) with serine, to form the misacylated tRNA L-seryl-tRNA(Sec), which will be further converted into selenocysteinyl-tRNA(Sec) (By similarity).

Reactions catalysed:
L-Serine + Adenosine triphosphate + L-Seryl-tRNA => Adenosine monophosphate + L-Seryl-tRNA(Ser) + Pyrophosphate

Enzyme or complex: Serine--tRNA ligase, mitochondrial (SARS2, UniProt Q9NP81)